Selenium micronutrient network (part 1 of 2)
Homo sapiens pathway, WikiPathways WP15
Classified as: classic metabolic pathway; selenoamino acid metabolic pathway

The selenium-centred micronutrient biological network. The most relevant biochemical processes related to selenium in the context of metabolism, oxidation and inflammation are represented. Also, the compartmental separation (intracellular vs. plasma) is presented, identifying the selenium centred plasma metabolome. A selenoprotein database exists at:  http://www.selenodb.org.

Proteins on this pathway have targeted assays available via the CPTAC Assay Portal

How the pathway is wired (the order is not curated; it follows the arrows of the diagram):
1. Selenium is required for Selenide
2. Selenium is linked to Selenium (From intracellular part to the plasma)
3. Selenide -> Selenophosphate (catalysed by SPS2 (SEPHS2))
4. Selenophosphate is required for Selenocysteine
5. Selenocysteine is required for SelO (SELENOO)
6. Selenocysteine is required for SelV (SELENOV)
7. Selenocysteine is required for SelI (SELENOI)
8. Selenocysteine is required for (TRXR1 (TXNRD1), TRXR2 (TXNRD2), TRXR3 (TXNRD3))
9. Selenocysteine is required for SelM (SELENOM)
10. Selenocysteine is required for SPS2 (SEPHS2)
11. Selenocysteine is required for SelN (SELENON)
12. Selenocysteine is required for DIO2
13. Selenocysteine is required for SelP (SELENOP)
14. Selenocysteine is required for SelT (SELENOT)
15. Selenocysteine is required for DIO1
16. Selenocysteine is required for SelH (SELENOH)
17. Selenocysteine is required for DIO3
18. Selenocysteine is required for Sep15 (SELENOF)
19. Selenocysteine is required for SelK (SELENOK)
20. Selenocysteine is required for SelW (SELENOW)
21. Selenocysteine is required for (GPX 4 (GPX4), GPX 3 (GPX3), GPX 6 (GPX6), GPX 2 (GPX2), GPX 1 (GPX1)) (Requirement-Se incorporation in selenoproteins)
22. Selenocysteine is required for SelS (SELENOS)
23. Selenocysteine is required for SelR (MSRB1)
24. SelM (SELENOM) -> ROS (dashed line; Negative effect)
25. ROS -> (H₂O₂, O₃, HOCl, O₂-radical (aka Hyperoxid or superoxide)) (dashed line; is composed of)
26. ROS stimulates RELA:NFKB1:NFKB2 complex
27. ROS -> INS (dashed line; Negative effect)
28. RELA:NFKB1:NFKB2 complex is required for SelS (SELENOS)
29. RELA:NFKB1:NFKB2 complex is required for COX2 (PTGS2)
30. RELA:NFKB1:NFKB2 complex is required for TNFa
31. RELA:NFKB1:NFKB2 complex is required for IL1B
32. RELA:NFKB1:NFKB2 complex is required for IL6
33. RELA:NFKB1:NFKB2 complex is required for IFNg
34. RELA:NFKB1:NFKB2 complex is required for IL10 (IFNG)
35. RELA:NFKB1:NFKB2 complex is required for CCL2
36. RELA:NFKB1:NFKB2 complex is required for sICAM-1 (ICAM1)
37. SelS (SELENOS) -> ROS (dashed line; Negative effect)
38. TNFa -| DIO2
39. TNFa stimulates GPX 4 (GPX4)
40. TNFa stimulates SelS (SELENOS)
41. TNFa -| INSR
42. TNFa stimulates CCL2
43. TNFa stimulates sICAM-1 (ICAM1)
44. TNFa is linked to TNFa (From intracellular part to the plasma)
45. GPX 4 (GPX4) -| ALOX5 (this step inhibits RELA:NFKB1:NFKB2 complex; this step inhibits COX2 (PTGS2); this step inhibits ALOX15B; inhibition through the reduction of lipid hydroperoxides essential for the activation of 5-lipoxygenase)
46. CCL2 stimulates ROS
47. CCL2 is linked to CCL2 (From intracellular part to the plasma)
48. IL1B -| SelP (SELENOP)
49. IL1B stimulates GPX 4 (GPX4)
50. IL1B stimulates SelS (SELENOS)
51. IL1B is linked to IL1B (From intracellular part to the plasma)
52. SelP (SELENOP) -> ROS (dashed line; Negative effect)
53. SelP (SELENOP) is linked to SelP (SELENOP) (From intracellular part to the plasma)
54. IL6 -| DIO2
55. IL6 stimulates CRP
56. IL6 stimulates Fibrinogen
57. IL6 is linked to IL6 (From intracellular part to the plasma)
58. CRP stimulates sICAM-1 (ICAM1)
59. Fibrinogen is linked to Fibrinogen (From intracellular part to the plasma)
60. IFNg -| DIO2 (this step inhibits SelP (SELENOP))
61. IFNg stimulates sICAM-1 (ICAM1)
62. IFNg is linked to IFNg (From intracellular part to the plasma)
63. IL10 (IFNG) stimulates SelP (SELENOP)
64. IL10 (IFNG) is linked to IL10 (IFNG) (From intracellular part to the plasma)
65. INS -| VLDL
66. VLDL is linked to VLDL (From intracellular part to the plasma)
67. Glucose binds HBA1
68. Glucose stimulates INS
69. Glucose binds HBB
70. Glucose binds ALB
71. HBA1 => HbA1c
72. HbA1c is linked to HbA1c (From intracellular part to the plasma)
73. HBB => HbA1c
74. ALB -> Fructosamine
75. ALB is linked to ALB (From intracellular part to the plasma)
76. Fructosamine is linked to Fructosamine (From intracellular part to the plasma)
77. SelN (SELENON) -> ROS (dashed line; Negative effect)
78. SelT (SELENOT) -> ROS (dashed line; Negative effect)
79. SelH (SELENOH) -> ROS (dashed line; Negative effect)
80. SelK (SELENOK) -> ROS (dashed line; Negative effect)
81. SelW (SELENOW) -> ROS (dashed line; Negative effect)
82. Arachidonic acid -> 15-HETE (catalysed by ALOX15B)
83. Arachidonic acid -> 5-HPETE (catalysed by ALOX5; stimulated by Calcium)
84. Arachidonic acid -> PGG2 (catalysed by COX2 (PTGS2), COX1 (PTGS1))
85. Arachidonic acid => F2-Isoprostane (stimulated by ROS; nonenzymatic free radical-"catalyzed reaction)
86. Arachidonic acid is linked to Arachidonic acid (From intracellular part to the plasma)
87. 15-HETE -> 5,6-Epoxytetraene (catalysed by ALOX5)
88. 15-HETE is linked to 15-HETE (From intracellular part to the plasma)
89. 5,6-Epoxytetraene => Lipoxin A4
90. 5,6-Epoxytetraene => Lipoxin B4
91. Lipoxin A4 is linked to Lipoxin A4 (From intracellular part to the plasma)
92. Lipoxin B4 is linked to Lipoxin B4 (From intracellular part to the plasma)
93. 5-HPETE => Leukotriene A4 (catalysed by ALOX5; stimulated by Calcium)
94. 5-HPETE -> 5-HETE (catalysed by (GPX 4 (GPX4), GPX 3 (GPX3), GPX 6 (GPX6), GPX 2 (GPX2), GPX 1 (GPX1)))
95. 5-HETE is linked to 5-HETE (From intracellular part to the plasma)
96. PGG2 -> PGH2 (catalysed by COX1 (PTGS1), COX2 (PTGS2))
97. F2-Isoprostane -> MDA (dashed line; is composed of)
98. F2-Isoprostane stimulates COX2 (PTGS2)
99. F2-Isoprostane -> 8-Isoprostaglandin F2a (dashed line; is composed of)
100. F2-Isoprostane is linked to F2-Isoprostane (From intracellular part to the plasma)
101. MDA -> F2-Isoprostane (dashed line; is composed of)
102. MDA is linked to MDA (From intracellular part to the plasma)
103. Linoleic acid => Arachidonic acid
104. Linoleic acid => DGLA
105. Linoleic acid is linked to Linoleic acid (From intracellular part to the plasma)
106. DGLA -> PGE1 (catalysed by COX2 (PTGS2))
107. PGE1 is linked to PGE1 (From intracellular part to the plasma)
108. EPA -> PGH3 (catalysed by COX2 (PTGS2), COX1 (PTGS1))
109. EPA is linked to EPA (From intracellular part to the plasma)
110. ALA is linked to ALA (From intracellular part to the plasma)
111. DHA is linked to DHA (From intracellular part to the plasma)
112. DPA is linked to DPA (From intracellular part to the plasma)
113. oxLDL is linked to oxLDL (From intracellular part to the plasma)
114. TRXR1 (TXNRD1) is linked to TRXR1 (TXNRD1) (From intracellular part to the plasma)
115. Ascorbic acid stimulates a-Tocopherol
116. Ascorbic acid => Dehydroascorbic acid
117. Ascorbic acid => Ascorbate
118. Ascorbic acid -> ROS (dashed line; Negative effect)
119. Ascorbic acid is linked to Ascorbic acid (From intracellular part to the plasma)
120. a-Tocopherol -> ROS (dashed line; Negative effect)
121. a-Tocopherol -| ALOX5
122. a-Tocopherol -| COX2 (PTGS2)
123. a-Tocopherol is linked to a-Tocopherol (From intracellular part to the plasma)
124. Dehydroascorbic acid -> Ascorbate (catalysed by (TRXR1 (TXNRD1), TRXR2 (TXNRD2), TRXR3 (TXNRD3)); stimulated by Trx-S2 (TXN))
125. Dehydroascorbic acid is linked to Dehydroascorbic acid (From intracellular part to the plasma)
126. Ascorbate stimulates ROS
127. Trx-S2 (TXN) + NADPH -> Trx-(SH)2 (TXN) + NADP+ (catalysed by (TRXR1 (TXNRD1), TRXR2 (TXNRD2), TRXR3 (TXNRD3)); reduction)
128. Trx-S2 (TXN) stimulates (PRDX5, PRDX1, PRDX4, PRDX3, PRDX2)
129. Iodine is required for Triiodothyronine (T3)
130. Iodine is required for Thyroxine (T4)
131. Iodine is required for R-Triiodothyronine (rT3)
132. Iodine is linked to Iodine (From intracellular part to the plasma)
133. Triiodothyronine (T3) is linked to Triiodothyronine (T3) (From intracellular part to the plasma)
134. Thyroxine (T4) -> Triiodothyronine (T3) (catalysed by DIO2, DIO1)
135. Thyroxine (T4) -> R-Triiodothyronine (rT3) (catalysed by DIO3, DIO1)
136. Thyroxine (T4) is linked to Thyroxine (T4) (From intracellular part to the plasma)
137. R-Triiodothyronine (rT3) is linked to R-Triiodothyronine (rT3) (From intracellular part to the plasma)
138. PRDX5 -> ROS (dashed line; Negative effect)
139. Lipoic acid + NADPH -> Dihydrolipoate + NADP+ (catalysed by (TRXR1 (TXNRD1), TRXR2 (TXNRD2), TRXR3 (TXNRD3)); reduction)
140. Lipoic acid is linked to Lipoic acid (From intracellular part to the plasma)
141. Dihydrolipoate -> ROS (dashed line; Negative effect)
142. GSH binds SelW (SELENOW)
143. GSH binds Leukotriene A4
144. GSH -> GSSG (catalysed by GPX 6 (GPX6))
145. GSH is linked to GSH (From intracellular part to the plasma)
146. GSSG + NADPH -> GSH + NADP+ (catalysed by GSR; acted on by INS, LDL; with LDLR, INSR)
147. Calcium is linked to Calcium (From intracellular part to the plasma)
148. Ca++ metabolism -> SelN (SELENON) (dashed line; is composed of)
149. Xantine oxidase (XDH) stimulates ROS
150. Hypoxanthine -> Xanthine (catalysed by Xantine oxidase (XDH))
151. Hypoxanthine is linked to Hypoxanthine (From intracellular part to the plasma)
152. Xanthine -> Uric acid (catalysed by Xantine oxidase (XDH); requires FAD)
153. Uric acid -> ROS (dashed line; Negative effect)
154. Uric acid stimulates (SOD3, SOD1, SOD2)
155. Uric acid is linked to Uric acid (From intracellular part to the plasma)
156. Iron is required for ALOX15B
157. Iron is required for ALOX5
158. Iron is required for Heme
159. Iron is linked to Iron (From intracellular part to the plasma)
160. Heme binds MPO
161. Heme binds Catalase
162. Heme binds CBS
163. MPO is linked to MPO (From intracellular part to the plasma)
164. PGF2a is linked to PGF2a (From intracellular part to the plasma)
165. PGD2 is linked to PGD2 (From intracellular part to the plasma)
166. Thromboxane A2 => Thromboxane B2
167. Thromboxane B2 is linked to Thromboxane B2 (From intracellular part to the plasma)
168. PGE2 is linked to PGE2 (From intracellular part to the plasma)
169. PGI2 is linked to PGI2 (From intracellular part to the plasma)
170. Manganese binds SOD2
171. Manganese is linked to Manganese (From intracellular part to the plasma)
172. GPX 2 (GPX2) -| COX2 (PTGS2) (inhibition through the reduction of lipid hydroperoxides essential for the activation of COX-2)
173. FLAP (ALOX5AP) stimulates ALOX5
174. FLAP (ALOX5AP) binds Arachidonic acid
175. GPX 3 (GPX3) is linked to GPX 3 (GPX3) (From intracellular part to the plasma)
176. Copper binds SOD1
177. Copper is linked to Copper (From intracellular part to the plasma)
178. ACT (SERPINA3) -> ROS (dashed line; Negative effect)
179. ACT (SERPINA3) -| LDLR
180. ACT (SERPINA3) is linked to ACT (SERPINA3) (From intracellular part to the plasma)
181. NADPH is linked to NADPH (From intracellular part to the plasma)
182. SOD3 is linked to SOD3 (From intracellular part to the plasma)
183. Riboflavin + ATP => FMN + ADP (catalysed by RFK)
184. FMN + ATP => FAD + ADP (catalysed by FLAD1)
185. FAD is required for GSR (cleaved by Sep15 (SELENOF))
186. O₂-radical (aka Hyperoxid or superoxide) -> H₂O₂ (catalysed by (SOD3, SOD1, SOD2))
187. H₂O₂ -> H₂O
188. H₂O₂ -> O₂ (catalysed by Catalase; PMID 10842581)
189. H₂O₂ -> HOCl (catalysed by MPO; requires Chlorine; bound by NO)
190. Chlorine is linked to Chlorine (From intracellular part to the plasma)
191. Lipid peroxidation -> O₂ (dashed line; is composed of)
192. Leukotriene C4 is linked to Leukotriene C4 (From intracellular part to the plasma)
193. Leukotriene D4 is linked to Leukotriene D4 (From intracellular part to the plasma)
194. Leukotriene E4 -> Leukotriene F4 (catalysed by GGT1)
195. Leukotriene E4 is linked to Leukotriene E4 (From intracellular part to the plasma)
196. LDL => oxLDL (stimulated by MPO; inhibited by a-Tocopherol; promoted by (GPX 4 (GPX4), GPX 3 (GPX3), GPX 6 (GPX6), GPX 2 (GPX2), GPX 1 (GPX1)))
197. LDL is linked to LDL (From intracellular part to the plasma)
198. APOA1 => APOA1-NO2Tyr (catalysed by MPO)
199. APOA1 -> HDL/APOA1 (bound by HDL)
200. APOA1 is linked to APOA1 (From intracellular part to the plasma)
201. HDL/APOA1 => HDL-C (bound by Cholesterol; stimulated by ABCA1)
202. HDL-C is linked to HDL-C (From intracellular part to the plasma)
203. SAA1 -> HDL/SAA (bound by HDL)
204. HDL/SAA => HDL-C (stimulated by SRB1 (SCARB1), ABCA1)
205. SAA2 -> HDL/SAA
206. SAA3 (SAA3P) -> HDL/SAA
207. SAA4 -> HDL/SAA
208. APOB -> VLDL/APOB (bound by VLDL)
209. APOB is linked to APOB (From intracellular part to the plasma)
210. VLDL/APOB => VLDL-TAG (bound by TAG)
211. VLDL-TAG is linked to VLDL-TAG (From intracellular part to the plasma)
212. NO is linked to NO (From intracellular part to the plasma)
213. HDL is linked to HDL (From intracellular part to the plasma)
214. Niacinamide -> Niacin (catalysed by Nicotinamidase)
215. Niacin => NADP+
216. NADP+ is linked to NADP+ (From intracellular part to the plasma)
217. Cholesterol is linked to Cholesterol (From intracellular part to the plasma)
218. Nitrotyrosine is linked to Nitrotyrosine (From intracellular part to the plasma)
219. RNS -> (NO, HNO₂, NO₂, ONOO-/ONOOH) (dashed line; is composed of)
220. PMP -> Pyridoxal 5'-phosphate (catalysed by PNPO; requires FMN)
221. Pyridoxal 5'-phosphate is required for Kynureninase
222. Pyridoxal 5'-phosphate is required for CBS
223. Pyridoxal 5'-phosphate is linked to Pyridoxal 5'-phosphate (From intracellular part to the plasma)
224. TAG is linked to TAG (From intracellular part to the plasma)
225. Zinc binds (SOD3, SOD1, SOD2)
226. Zinc binds SelR (MSRB1)
227. Zinc is linked to Zinc (From intracellular part to the plasma)
228. 5,10-Methylene-THF + NADPH -> 5-methyl-THF + NADP+ (catalysed by MTHFR; requires FAD)
229. 5-methyl-THF -> THF (catalysed by MTR)
230. Vitamin B12 is required for MTR
231. Vitamin B12 is linked to Vitamin B12 (From intracellular part to the plasma)
232. Kynurenine + NADPH -> Hydroxykynurenine + NADP+ (catalysed by KMO; requires FAD)
233. Folate metabolism -> MTHFR (dashed line; is composed of)
234. 8-OHdG is linked to 8-OHdG (From intracellular part to the plasma)
235. Homocysteine -> Methionine (catalysed by MTR)
236. Homocysteine -> Cystathionine (catalysed by CBS; requires Serine)
237. Homocysteine stimulates Factor VII (F7)
238. Homocysteine is linked to Homocysteine (From intracellular part to the plasma)
239. Methionine => Methionine sulfoxide (stimulated by ROS (itself requires (H₂O₂, O₃, HOCl, O₂-radical (aka Hyperoxid or superoxide))); oxidation)
240. Methionine is linked to Methionine (From intracellular part to the plasma)
241. Methionine sulfoxide -> Methionine (catalysed by SelR (MSRB1); reduction)
242. Cystathionine -> Cysteine (catalysed by CTH)
243. Cysteine is linked to Cysteine (From intracellular part to the plasma)
244. Factor VII (F7) stimulates Thrombin (F2)
245. Factor VII (F7) is linked to Factor VII (F7) (From intracellular part to the plasma)
246. Thrombin (F2) is linked to Thrombin (F2) (From intracellular part to the plasma)
247. Folic acid is linked to Folic acid (From intracellular part to the plasma)
248. Serine is linked to Serine (From intracellular part to the plasma)
249. FGA:Fibrinogen:FGB:FGG complex -> Fibrin (catalysed by Thrombin (F2))
250. Fibrin -> D-dimer (catalysed by PLG)
251. Fibrin is linked to Fibrin (From intracellular part to the plasma)
252. D-dimer is linked to D-dimer (From intracellular part to the plasma)
253. PAI-1 (SERPINE1) -| tPA (PLAT)
254. PAI-1 (SERPINE1) is linked to PAI-1 (SERPINE1) (From intracellular part to the plasma)
255. tPA (PLAT) stimulates PLG
256. tPA (PLAT) is linked to tPA (PLAT) (From intracellular part to the plasma)
257. PLG is linked to PLG (From intracellular part to the plasma)
258. Leukotriene B4 is linked to Leukotriene B4 (From intracellular part to the plasma)
259. INS is linked to INS (From intracellular part to the plasma)
260. 8-Isoprostaglandin F2a is linked to 8-Isoprostaglandin F2a (From intracellular part to the plasma)

Also drawn, without a connecting line: O₃; NO₂; ONOO-/ONOOH; HNO₂; sICAM-1 (ICAM1)

Members (86): FGA, RELA, PTGS2, PTGS1, NFKB1, NFKB2, MTR, TXNRD1, CBS, KMO, MPO, CAT, F7, F2, PLAT, SERPINE1, PLG, GGT1, GPX4, TXNRD2, XDH, PRDX5, ALOX5, ALOX15B, MSRB1, SOD3, PRDX1, RFK, GPX3, CTH, PNPO, SELENOK, SELENOF, GPX6, GPX2, SELENOP, TXN, PRDX4, GPX1, MTHFR, SELENOH, SEPHS2, SELENOO, SELENON, DIO2, SELENOT, SELENOM, DIO3, DIO1, SELENOV, SELENOI, SELENOS, SOD1, PRDX3, GSR, APOA1, APOB, LDLR, SAA4, SCARB1, ABCA1, SERPINA3, SAA2, SAA1, SAA3P, PRDX2, SOD2, ICAM1, IFNG, TNF, ALB, INS, IL1B, INSR, HBB, CRP, CCL2, ALOX5AP, IL6, HBA1, SELENOW, KYNU, TXNRD3, FLAD1, FGB, FGG

Compounds: Lipoxin A4, PGD2, Arachidonic acid, PGE1, Thromboxane B2, Lipoxin B4, Thromboxane A2, Linoleic acid, a-Tocopherol, F2-Isoprostane, DHA, 8-Isoprostaglandin F2a, PGI2, PGE2, MDA, PGF2a, ALA, EPA, DGLA, DPA, PGH3, PGG2, PGH2, PGE3, Kynurenine, Iodine, R-Triiodothyronine (rT3), Triiodothyronine (T3), 15-HETE, Thyroxine (T4), 5-HPETE, 5,6-Epoxytetraene, 5-HETE, NADP+, Uric acid, Cysteine, H₂O₂, Copper, Vitamin B12, 5,10-Methylene-THF, Tryptophan, 5-methyl-THF, H₂O, Niacinamide, Heme, NADPH, Lipoic acid, Manganese, FAD, Methionine sulfoxide, Dehydroascorbic acid, Leukotriene A4, THF, Hydroxykynurenine, Folic acid, Selenium, GSH, Calcium, Methionine, FMN, Selenocysteine, Selenide, Selenophosphate, Leukotriene C4, Ascorbic acid, Homocysteine, ROS, RNS, Pyridoxal 5'-phosphate, Serine, Iron, Hypoxanthine, VLDL, LDL, Cholesterol, HDL, VLDL-TAG, HDL-C, TAG, oxLDL, HDL/APOA1, HDL/SAA, VLDL/APOB, O₂, 8-OHdG, ADP, Leukotriene D4, Chlorine, Cystathionine, Dihydrolipoate, ATP, Zinc, GSSG, Niacin, Leukotriene B4, Quinolinic Acid, PMP, NO, O₃, HNO₂, NO₂, HOCl, Fibrin, Riboflavin, Ascorbate, O₂-radical (aka Hyperoxid or superoxide), Xanthine, Nitrotyrosine, ONOO-/ONOOH, Leukotriene E4, Leukotriene F4, Glucose, Fructosamine

Diagram labels: LEGEND; Inflammation and immune response; Micronutrients; Selenoproteins; Oxidative stress; Enzymes; Other proteins; Metabolic stress; Cofactors; Metabolites; Transcription factor; Process or metabolism involved in Se Pathway; Overarching process; Selenium status; Catalysis; Reaction; Conversion; Cofactor conversion; Necessary stimulation; Stimulation; Inhibition; Glutathione metabolism; Binding; Cleavage; Negative Effect; ER protein folding; is composed of; From intracellular part to the plasma; Biomarker for; NAD+ metabolism; Leukotriene metabolism; Lipoprotein melabolism; Tryptophan metabolism; Protein tyrosine nitration; Prostaglandins metabolism; Glycogenesis; DNA oxidation; Intracellular; Status; Plasma
Notes on components:
- PGD2: Prostaglandin D2
- PGE1: Prostaglandin E1
- DHA: Docosahexaenoic acid
- PGI2: Prostaglandin I2
- PGE2: Prostaglandin E2
- RELA: nuclear factor of kappa light polypeptide gene enhancer in B-cells 3, p65
- MDA: Malondialdehyde
- PGF2a: Prostaglandin F2a
- COX2 (PTGS2): Cyclooxygenase 2
- COX2 (PTGS2): COX-2 inducible
- COX1 (PTGS1): Cyclooxygenase 1
- COX1 (PTGS1): COX-1 constitutive
- ALA: Alpha-Linolenic acid
- EPA: Eicosapentaenoic acid
- DGLA: Dihomo-gamma-linolenic acid
- DGLA: 8,11,14-Eicosatrienoic acid
- NFKB1: nuclear factor NF-kappa-B p50 subunit
- DPA: Docosapentaenoic acid
- PGH3: Prostaglandin H3
- PGG2: Prostaglandin G2
- NFKB2: nuclear factor of kappa light polypeptide gene enhancer in B-cells 2
- PGH2: Prostaglandin H2
- PGE3: Prostaglandin E3
- MTR: 5-methyltetrahydrofolate-homocysteine methyltransferase
- TRXR1 (TXNRD1): Selenoprotein-thioredoxin reductase 1
- CBS: cystathionine-beta-synthase
- KMO: kynurenine 3-hydroxylase
- R-Triiodothyronine (rT3): Reverse triiodothyronine
- 15-HETE: 15S-hydroxy-5Z,8Z,11Z,13E-eicosatetraenoic acid
- 5-HPETE: 5(S)-Hydroperoxyeicosatetraenoic acid
- 5-HETE: 5-hydroxyeicosatetraenoic acid
- NADP+: Nicotinamide adenine dinucleotide phosphate-Oxidized
- MPO: Myeloperoxidase
- Factor VII (F7): coagulation factor VII (serum prothrombin conversion accelerator)
- Thrombin (F2): coagulation factor II (thrombin)
- tPA (PLAT): plasminogen activator, tissue
- PAI-1 (SERPINE1): Serpin peptidase inhibitor, clade E (nexin, plasminogen activator inhibitor type 1), member 1
- GGT1: gamma-glutamyltransferase 1
- GPX 4 (GPX4): Selenoprotein-glutathione peroxidase 4
- TRXR2 (TXNRD2): Selenoprotein-thioredoxin reductase 2
- PRDX5: peroxiredoxin 5
- H₂O₂: Hydrogen peroxide
- ALOX5: EC 1.13.11.34
- ALOX5: arachidonate 5-lipoxygenase
- ALOX15B: EC 1.13.11.33
- ALOX15B: arachidonate 15-lipoxygenase, type B
- 5,10-Methylene-THF: 5,10-Methylenetetrahydrofolate
- SelR (MSRB1): Selenoprotein-selenoprotein X
- 5-methyl-THF: 5-methyltetrahydrofolate
- SOD3: superoxide dismutase 3, extracellular
- PRDX1: peroxiredoxin 1
- RFK: riboflavin kinase
- H₂O: Glutathione disulfide
- GPX 3 (GPX3): Selenoprotein-glutathione peroxidase 3
- CTH: cystathionase
- PNPO: pyridoxamine 5'-phosphate oxidase
- NADPH: Nicotinamide adenine dinucleotide phosphate-Reduced
- FAD: Flavin adenine dinucleotide
- THF: Tetrahydrofolic acid
- SelK (SELENOK): Selenoprotein-selenoprotein K
- Sep15 (SELENOF): Selenoprotein-15 kDa selenoprotein
- GPX 6 (GPX6): Selenoprotein-glutathione peroxidase 6
- Nicotinamidase: Catalysis of the reaction: nicotinamide + H2O = nicotinate + NH3 GO:0008936
- FMN: Flavin Mononucleotide
- GPX 2 (GPX2): Selenoprotein-glutathione peroxidase 2
- SelP (SELENOP): Selenoprotein-selenoprotein P
- Trx-S2 (TXN): oxidized thioredoxin
- PRDX4: peroxiredoxin 4
- GPX 1 (GPX1): Selenoprotein-glutathione peroxidase 1
- ROS: reactive oxygen species
- RNS: reactive nitrogen species
- MTHFR: 5,10-methylenetetrahydrofolate reductase
- SelH (SELENOH): Selenoprotein-selenoprotein H-chromosome 11 open reading frame 31
- SPS2 (SEPHS2): Selenoprotein-selenophosphate synthetase 2
- SelO (SELENOO): Selenoprotein-selenoprotein O
- SelO (SELENOO): Unknown function
- SelN (SELENON): Selenoprotein-selenoprotein N, 1
- DIO2: Selenoprotein-deiodinase, iodothyronine, type II
- SelT (SELENOT): Selenoprotein-selenoprotein T
- SelM (SELENOM): Selenoprotein-selenoprotein M
- DIO3: Selenoprotein-deiodinase, iodothyronine type III
- DIO1: Selenoprotein-deiodinase, iodothyronine, type I
- SelV (SELENOV): Selenoprotein-selenoprotein V
- SelV (SELENOV): Unknown function
- SelI (SELENOI): Selenoprotein-selenoprotein I
- SelI (SELENOI): Unknown function
- SelS (SELENOS): Selenoprotein-selenoprotein S
- SOD1: superoxide dismutase 1, soluble
- PRDX3: peroxiredoxin 3
- GSR: glutathione reductase
- APOA1: apolipoprotein A-I
- APOB: apolipoprotein B
- LDLR: low density lipoprotein receptor
- VLDL: very-low-density lipoprotein
- LDL: low-density lipoprotein
- SAA4: serum amyloid A4, constitutive
- SRB1 (SCARB1): scavenger receptor class B, member 1
- ABCA1: ATP-binding cassette, sub-family A (ABC1), member 1
- APOA1-NO2Tyr: Nitrotyrosinated apolipoprotein A-I
- ACT (SERPINA3): alpha-1-antichymotrypsin
- ACT (SERPINA3): serpin peptidase inhibitor, clade A (alpha-1 antiproteinase, antitrypsin), member 3
- HDL: high-density lipoprotein
- VLDL-TAG: very-low-density lipoprotein-triglyceride
- VLDL-TAG: Triglyceride transport
- SAA2: serum amyloid A2
- HDL-C: high-density lipoprotein cholesterol
- HDL-C: Cholesterol transport
- TAG: Triacylglycerol
- SAA1: serum amyloid A1
- SAA3 (SAA3P): serum amyloid A3 pseudogene
- oxLDL: oxidized low-density lipoprotein
- HDL/APOA1: high-density lipoprotein
- HDL/APOA1: ApoA-I is present on the majority of HDL particles and constitutes aprox 70% of the apolipoprotein content of HDL particles
- HDL/SAA: high-density lipoprotein
- HDL/SAA: SAA circulates in plasma as a constituent of high density lipoproteins (HDL).
- VLDL/APOB: very-low-density lipoprotein
- VLDL/APOB: The VLDL is produced in the liver, contains one molecule of apoB100
- 8-OHdG: 8-Hydroxy-deoxyguanosine
- PRDX2: peroxiredoxin 2
- ADP: Adenosine diphosphate
- SOD2: superoxide dismutase 2, mitochondrial
- ATP: Adenosine triphosphate
- GSSG: Glutathione disulfide
- PMP: Pyridoxamine 5'-phosphate
- NO₂: Nitrogen dioxide
- sICAM-1 (ICAM1): soluble intercellular adhesion molecule 1
- IL10 (IFNG): interferon, gamma
- TNFa: tumor necrosis factor (TNF superfamily, member 2)
- HbA1c: Glycated hemoglobin
- IFNg: interferon, gamma
- IL1B: interleukin 1, beta
- INSR: Insulin receptor
- HBB: hemoglobin, beta
- CRP: C-reactive protein, pentraxin-related
- CCL2: chemokine (C-C motif) ligand 2
- FLAP (ALOX5AP): arachidonate 5-lipoxygenase-activating protein
- IL6: interleukin 6 (interferon, beta 2)
- HBA1: hemoglobin, alpha 1
- SelW (SELENOW): Selenoprotein-selenoprotein W
- Trx-(SH)2 (TXN): reduced thioredoxin
- ONOO-/ONOOH: Peroxynitrite
- TRXR3 (TXNRD3): Selenoprotein-thioredoxin reductase 3
- FLAD1: FAD1 flavin adenine dinucleotide synthetase homolog (S. cerevisiae)
Literature for components:
- Lipoxin A4: PMID 9112289
- PGD2: PMID 18420277, 12627223
- Arachidonic acid: PMID 18761324, 10471130, 2448410, 9737710, 18522490
- PGE1: PMID 9627909, 11939906
- Thromboxane B2: PMID 3790723
- Lipoxin B4: PMID 9112289
- Thromboxane A2: PMID 3790723, 18420277, 12432933
- Linoleic acid: PMID 10471130, 2448410
- a-Tocopherol: PMID 17439363, 2992548, 11121721, 9730949, 11325678, 17311055
- Arachidonic acid: PMID 18761324
- F2-Isoprostane: PMID 18522490
- DHA: PMID 19660687, 19825219
- 8-Isoprostaglandin F2a: PMID 18522490
- PGI2: PMID 18420277
- PGE2: PMID 18420277
- MDA: PMID 10064852
- PGE2: PMID 18420277, 12432931
- a-Tocopherol: PMID 17439363, 2992548, 11121721, 9730949, 11325678
- PGF2a: PMID 18420277
- COX2 (PTGS2): PMID 9737710, 11413152, 17081103, 16413410, 18479189, 15780594, 11121721, 9730949, 18522490, 15317910, 11939906
- COX1 (PTGS1): PMID 9737710, 11413152, 15780594, 15317910
- ALA: PMID 19660687
- PGF2a: PMID 18420277, 12432932
- EPA: PMID 15780594
- PGD2: PMID 18420277
- DGLA: PMID 9627909, 11939906
- DPA: PMID 19825219
- PGH3: PMID 15780594, 218223
- PGG2: PMID 15317910
- PGH2: PMID 9737710
- PGE3: PMID 15780594
- Kynurenine: PMID 6371429
- MTR: PMID 9587024, 19450180
- CBS: PMID 17534535, 9587024
- Iodine: PMID 17016550
- KMO: PMID 6371429
- R-Triiodothyronine (rT3): PMID 17508906, 15925209
- Triiodothyronine (T3): PMID 17508906, 17016550
- 15-HETE: PMID 18761324, 9112289
- Thyroxine (T4): PMID 17508906, 17016550
- 5-HPETE: PMID 9584338, 1848655, 18761324
- 5,6-Epoxytetraene: PMID 9112289
- R-Triiodothyronine (rT3): PMID 17508906, 17016550
- 15-HETE: PMID 18761324
- Triiodothyronine (T3): PMID 17508906, 15925209
- 5-HETE: PMID 9584338, 1848655, 18761324
- Thyroxine (T4): PMID 17508906, 15925209
- MPO: PMID 15689384, 16698314, 16430221, 11090610
- Catalase: PMID 10842581, 18498226
- MPO: PMID 15689384
- Uric acid: PMID 12231557, 8325534
- Factor VII (F7): PMID 19674315, 10653827
- Thrombin (F2): PMID 15837518, 19674315
- tPA (PLAT): PMID 11460480
- PAI-1 (SERPINE1): PMID 11460480
- PLG: PMID 11460480
- GGT1: PMID 6122208
- Xantine oxidase (XDH): PMID 8325534, 11861418
- ALOX5: PMID 8440384, 9442035, 9112289, 16413410, 11325678
- ALOX15B: PMID 18761324, 8617728
- Vitamin B12: PMID 19403638, 3046314
- SelR (MSRB1): PMID 15680219, 15680232
- Tryptophan: PMID 14704851, 6371429
- RFK: PMID 14580199
- CTH: PMID 9587024
- PNPO: PMID 18680158
- Heme: PMID 18498226, 10842581, 17534535, 12432933, 18032380
- Lipoic acid: PMID 8769129
- FAD: PMID 11761328
- Methionine sulfoxide: PMID 15680219
- Dehydroascorbic acid: PMID 9278416, 18938145
- Leukotriene A4: PMID 6311078, 12895592
- Hydroxykynurenine: PMID 6371429
- Folic acid: PMID 19450180
- Selenium: PMID 16887964
- SelK (SELENOK): PMID 16962588
- Sep15 (SELENOF): PMID 9535873, 16174820, 17365173
- GSH: PMID 19464347
- Nicotinamidase: PMID 14704851
- Calcium: PMID 12895592
- Methionine: PMID 15680219
- FMN: PMID 11761328
- Selenocysteine: PMID 17508906, 18757362
- Selenide: PMID 17508906, 18757362
- Selenophosphate: PMID 17508906, 18757362
- Leukotriene C4: PMID 12895592, 6122208
- GPX 3 (GPX3): PMID 10569628
- Dehydroascorbic acid: PMID 9278416
- SelP (SELENOP): PMID 12730456
- Trx-S2 (TXN): PMID 8769129, 11264458, 9278416
- Ascorbic acid: PMID 18938145
- ROS: PMID 14726604, 10842581, 15680219, 12062442, 16962588, 19268692, 18938145, 7649494, 8325534, 11861418, 17439363, 18522490, 18198219, 19557870, 19747065, 16319061, 17526492, 17389926, 15063746, 1848582, 18656701
- RNS: PMID 10842581, 19415921
- MTHFR: PMID 19450180
- Homocysteine: PMID 10653827
- SelH (SELENOH): PMID 17526492, 17389926
- SPS2 (SEPHS2): PMID 17508906, 8986768
- SelO (SELENOO): PMID 12775843
- SelN (SELENON): PMID 12775843, 19769461, 19557870
- DIO2: PMID 17508906, 17016550, 11716958
- SelT (SELENOT): PMID 12775843, 18198219
- SelM (SELENOM): PMID 11839807, 19747065, 16319061
- SelP (SELENOP): PMID 12730456, 19268692, 10705969, 18424738
- DIO3: PMID 17508906, 17016550
- DIO1: PMID 17508906, 17016550
- SelV (SELENOV): PMID 12775843
- SelI (SELENOI): PMID 12775843
- SelS (SELENOS): PMID 15215856, 15063746, 16574427
- Pyridoxal 5'-phosphate: PMID 6371429
- Iron: PMID 12895592
- GSR: PMID 17912575
- APOA1: PMID 15976321
- APOB: PMID 17511631
- LDLR: PMID 10048303
- VLDL: PMID 17511631, 18927507
- LDL: PMID 18987785, 16698314, 9075838, 17960332, 17311055
- SAA4: PMID 15976321, 4086942
- SRB1 (SCARB1): PMID 16120612
- ABCA1: PMID 15976321, 16120612
- Cholesterol: PMID 15976321
- APOA1-NO2Tyr: PMID 15314690
- ACT (SERPINA3): PMID 10048303, 1848582, 11878747
- HDL: PMID 15976321
- VLDL-TAG: PMID 17511631
- SAA2: PMID 15976321, 4086942
- HDL-C: PMID 15976321
- TAG: PMID 17511631
- SAA1: PMID 15976321, 4086942
- SAA3 (SAA3P): PMID 15976321, 4086942
- oxLDL: PMID 18987785, 16698314, 9075838, 17960332
- HDL/APOA1: PMID 15976321
- HDL/SAA: PMID 15976321, 4086942, 16120612
- oxLDL: PMID 18987785, 16698314, 9075838, 17960332, 17311055
- LDL: PMID 18987785, 16698314, 9075838, 17960332
- VLDL/APOB: PMID 17511631
- O₂: PMID 10064852
- 8-OHdG: PMID 2602371
- Leukotriene D4: PMID 6122208
- Dihydrolipoate: PMID 8769129, 7649494
- Leukotriene B4: PMID 6311078, 12895592
- Leukotriene B4: PMID 6311078
- Quinolinic Acid: PMID 14704851, 6371429
- NO: PMID 11090610, 16430221
- GSH: PMID 19464347, 6311078, 17526492
- sICAM-1 (ICAM1): PMID 15704532, 16202558, 14677018
- D-dimer: PMID 11460480, 19413181
- IL10 (IFNG): PMID 18424738
- TNFa: PMID 16574427, 14642406, 16202558, 18656701
- HbA1c: PMID 11307174
- IFNg: PMID 11716958
- ALB: PMID 19024248
- INS: PMID 9368067, 17049925, 17392543, 17713401
- Fibrin: PMID 15837518, 11460480
- IL1B: PMID 16574427, 14642406, 10705969
- INSR: PMID 9368067, 17049925
- HBB: PMID 11307174
- TNFa: PMID 16574427
- CRP: PMID 19803417, 17960332, 17311055, 15704532
- IL1B: PMID 16574427
- IFNg: PMID 11716958, 10705969, 16202558
- CCL2: PMID 18424738, 18656701
- INS: PMID 9368067, 17049925, 17392543, 17713401, 18927507
- FLAP (ALOX5AP): PMID 8440384
- IL6: PMID 11716958, 19803417, 11251339
- IL6: PMID 11716958
- Fibrinogen: PMID 11251339
- HBA1: PMID 11307174
- SelW (SELENOW): PMID 19464347, 11215511, 12062442
- Riboflavin: PMID 19403631
- SOD3: PMID 18617006
- TRXR1 (TXNRD1): PMID 11264458
- Ascorbate: PMID 18938145, 9278416
- Kynureninase: PMID 6371429
- Trx-(SH)2 (TXN): PMID 8769129, 11264458
- Nitrotyrosine: PMID 19415921
- Leukotriene E4: PMID 6122208
- Leukotriene F4: PMID 6300970, 6122208
- Glucose: PMID 17713401, 11307174
- Fructosamine: PMID 19024248
- FLAD1: PMID 14580199, 19375431
- Ascorbic acid: PMID 18938145, 2992548, 17439363
References:
- Adams RL et al. (2009) Review article: Coagulation cascade and therapeutics update: relevance to nephrology. Part 1: Overview of coagulation, thrombophilias and history of anticoagulants. Nephrology (Carlton). PMID 19674315
- Barth E et al. (2007) Glucose metabolism and catecholamines. Crit Care Med. PMID 17713401
- Basu S (2008) F2-isoprostanes in human health and diseases: from molecular mechanisms to clinical implications. Antioxid Redox Signal. PMID 18522490
- Arnér ES et al. (1996) Efficient reduction of lipoamide and lipoic acid by mammalian thioredoxin reductase. Biochem Biophys Res Commun. PMID 8769129
- Kainou T et al. (1999) Identification of the GGPS1 genes encoding geranylgeranyl diphosphate synthases from mouse and human. Biochim Biophys Acta. PMID 10101267
- Moreno JJ (2009) New aspects of the role of hydroxyeicosatetraenoic acids in cell growth and cancer development. Biochem Pharmacol. PMID 18761324
- Whanger PD (2009) Selenoprotein expression and function-Selenoprotein W. Biochim Biophys Acta. PMID 19464347
- Kim YI (2009) Role of the MTHFR polymorphisms in cancer risk modification and treatment. Future Oncol. PMID 19450180
- Lu J et al. (2009) Selenoproteins. J Biol Chem. PMID 18757362
- Kilpatrick L et al. (1991) Inhibition of human neutrophil superoxide generation by alpha 1-antichymotrypsin. J Immunol. PMID 1848582
- Anderson ME et al. (1982) Interconversion of leukotrienes catalyzed by purified gamma-glutamyl transpeptidase: concomitant formation of leukotriene D4 and gamma-glutamyl amino acids. Proc Natl Acad Sci U S A. PMID 6122208
- Pyne S et al. (2000) Sphingosine 1-phosphate signalling in mammalian cells. Biochem J. PMID 10880336
- Packer L et al. (1995) alpha-Lipoic acid as a biological antioxidant. Free Radic Biol Med. PMID 7649494
- Remoli ME et al. (2007) NF-{kappa}B is required for STAT-4 expression during dendritic cell maturation. J Leukoc Biol. PMID 17046972
- Yamauchi Y et al. (2007) Plasma membrane rafts complete cholesterol synthesis by participating in retrograde movement of precursor sterols. J Biol Chem. PMID 17916561
- Bakovic M et al. (2007) Metabolic and molecular aspects of ethanolamine phospholipid biosynthesis: the role of CTP:phosphoethanolamine cytidylyltransferase (Pcyt2). Biochem Cell Biol. PMID 17612623
- Sneddon AA et al. (2003) Regulation of selenoprotein GPx4 expression and activity in human endothelial cells by fatty acids, cytokines and antioxidants. Atherosclerosis. PMID 14642406
- Traupe H et al. (2000) The Conradi-Hünermann-Happle syndrome is caused by mutations in the gene that encodes a 8- 7 sterol isomerase and is biochemically related to the CHILD syndrome. Eur J Dermatol. PMID 10980461
- Jeong D et al. (2002) Selenoprotein W is a glutathione-dependent antioxidant in vivo. FEBS Lett. PMID 12062442
- Voelker DR (1997) Phosphatidylserine decarboxylase. Biochim Biophys Acta. PMID 9370338
- Pedretti A et al. (2008) Homology modelling of human DHCR24 (seladin-1) and analysis of its binding properties through molecular docking and dynamics simulations. Steroids. PMID 18394665
- White BA et al. (1981) Cofactor requiremets for 7 alpha-dehydroxylation of cholic and chenodeoxycholic acid in cell extracts of the intestinal anaerobic bacterium, Eubacterium species V.P.I. 13708. J Lipid Res. PMID 7276750
- Glickman JF et al. (2007) Farnesyl pyrophosphate synthase: real-time kinetics and inhibition by nitrogen-containing bisphosphonates in a scintillation assay. Assay Drug Dev Technol. PMID 17477829
- Schnurr K et al. (1996) The selenoenzyme phospholipid hydroperoxide glutathione peroxidase controls the activity of the 15-lipoxygenase with complex substrates and preserves the specificity of the oxygenation products. J Biol Chem. PMID 8617728
- Sakurai T et al. (1996) Phospholipase A(2) activity in non-glycated and glycated low density lipoproteins. Biochim Biophys Acta. PMID 8652655
- Schöneich C (2005) Methionine oxidation by reactive oxygen species: reaction mechanisms and relevance to Alzheimer's disease. Biochim Biophys Acta. PMID 15680219
- Lykidis A et al. (1997) The role of CDP-diacylglycerol synthetase and phosphatidylinositol synthase activity levels in the regulation of cellular phosphatidylinositol content. J Biol Chem. PMID 9407135
- Gao Y et al. (2006) Activation of the selenoprotein SEPS1 gene expression by pro-inflammatory cytokines in HepG2 cells. Cytokine. PMID 16574427
- Burk RF et al. (2003) Selenoprotein metabolism and function: evidence for more than one function for selenoprotein P. J Nutr. PMID 12730456
- Korotkov KV et al. (2002) Mammalian selenoprotein in which selenocysteine (Sec) incorporation is supported by a new form of Sec insertion sequence element. Mol Cell Biol. PMID 11839807